FITC-albumin
Mus musculus, Comparative Toxicogenomics Database, MeSH C518288

Effects on cell and tissue processes:
- Dexamethasone inhibits the reaction [[lipopolysaccharide, Escherichia coli O111 B4 affects establishment of localization in cell] which affects the localization of FITC-albumin], in Mammary Glands, Animal (PMID 38729284)
- forsythiaside inhibits the reaction [[lipopolysaccharide, Escherichia coli O111 B4 affects establishment of localization in cell] which affects the localization of FITC-albumin], in Mammary Glands, Animal (PMID 38729284)
- [lipopolysaccharide, Escherichia coli O111 B4 affects establishment of localization in cell] which affects the localization of FITC-albumin, in Mammary Glands, Animal (PMID 38729284)
